ArmH4, Flavin-dependent halogenase (MITE MITE0000520; uniprot A0A0U3AL34, genpept ALT31851.1)

Organism: Armillaria mellea (Honey mushroom) (Agaricus melleus)
Cofactors: FAD, NAD
Melleolide halogenation in Armillaria mellea. Associated MiBiG entry has been retired (BGC0001401). Same reaction as ArmH1, ArmH2, ArmH3, ArmH5.

Reaction 1: halogenation. Single chlorination of melleolide F as a representative scaffold for various melleloides.
  Cc1cc(O)cc(O)c1C(=O)O[C@@H]1C[C@]2(C)C3CC(C)(C)CC3C=C(CO)[C@]12O => Cc1c(Cl)c(O)cc(O)c1C(=O)O[C@@H]1C[C@]2(C)C3CC(C)(C)CC3C=C(CO)[C@]12O (Chlorinating melleolide F to 6'-chloromelleolide F)
  reaction SMARTS: [#6:1](-[#8:16])-[#6:2]1-[#6@:10]2(\[#8:29])-[#6@:11](/[#8:17]-[#6:25](=[#8:26])-[#6:24]3:[#6:19](:[#6:20]:[#6:21](-[#8:28]):[#6:22]:[#6:23]:3-[#8:27])-[#6:18])-[#6:12]-[#6@:9]-2(\[#6:13])-[#6:8]2-[#6:4](-[#6:5]-[#6@:6](/[#6:15])(\[#6:14])-[#6:7]-2)-[#6:3]=1>>[#6:1](-[#8:16])-[#6:2]1-[#6@:10]2(\[#8:29])-[#6@:11](/[#8:17]-[#6:25](=[#8:26])-[#6:24]3:[#6:19](:[#6:20](-[Cl]):[#6:21](-[#8:28]):[#6:22]:[#6:23]:3-[#8:27])-[#6:18])-[#6:12]-[#6@:9]-2(\[#6:13])-[#6:8]2-[#6:4](-[#6:5]-[#6@:6](/[#6:15])(\[#6:14])-[#6:7]-2)-[#6:3]=1
  Rhea 67160
  evidence: Heterologous expression, In vitro assay; doi:10.1128/AEM.03168-15
Reaction 2: halogenation. Single bromination of melleolide F as a representative scaffold for various melleloides.
  Cc1cc(O)cc(O)c1C(=O)O[C@@H]1C[C@]2(C)C3CC(C)(C)CC3C=C(CO)[C@]12O => Cc1c(Br)c(O)cc(O)c1C(=O)O[C@@H]1C[C@]2(C)C3CC(C)(C)CC3C=C(CO)[C@]12O (Brominating melleolide F to 6'-bromomelleolide F)
  reaction SMARTS: [#6:1](-[#8:16])-[#6:2]1-[#6@:10]2(\[#8:29])-[#6@:11](/[#8:17]-[#6:25](=[#8:26])-[#6:24]3:[#6:19](:[#6:20]:[#6:21](-[#8:28]):[#6:22]:[#6:23]:3-[#8:27])-[#6:18])-[#6:12]-[#6@:9]-2(\[#6:13])-[#6:8]2-[#6:4](-[#6:5]-[#6@:6](/[#6:15])(\[#6:14])-[#6:7]-2)-[#6:3]=1>>[#6:1](-[#8:16])-[#6:2]1-[#6@:10]2(\[#8:29])-[#6@:11](/[#8:17]-[#6:25](=[#8:26])-[#6:24]3:[#6:19](:[#6:20](-Br):[#6:21](-[#8:28]):[#6:22]:[#6:23]:3-[#8:27])-[#6:18])-[#6:12]-[#6@:9]-2(\[#6:13])-[#6:8]2-[#6:4](-[#6:5]-[#6@:6](/[#6:15])(\[#6:14])-[#6:7]-2)-[#6:3]=1
  evidence: Heterologous expression, In vitro assay; doi:10.1128/AEM.03168-15

References: doi:10.1128/AEM.03168-15